Organism: Homo sapiens
Source: UniProt tissue, tissue

Members (3):
1. DCXR, KCNJ16, SEC61A1

Category: Proximal